Selenocysteinyl-tRNA(Sec) biosynthesis in Thermoplasma acidophilum (strain ATCC 25905 / DSM 1728 / JCM 9062 / NBRC 15155 / AMRC-C165)

Class: Aminoacyl-tRNA biosynthesis

Sub-pathway: L-seryl-tRNA(Sec) from L-serine and tRNA(Sec)
Step 1 of 1: Serine--tRNA ligase, gene serS (Ta0468), UniProt Q9HKX5, EC 6.1.1.11
  tRNA(Ser) + L-serine + ATP = L-seryl-tRNA(Ser) + AMP + diphosphate + H(+) [RHEA:12292]
  tRNA(Sec) + L-serine + ATP = L-seryl-tRNA(Sec) + AMP + diphosphate + H(+) [RHEA:42580]
  Location: Cytoplasm
  Function: Catalyzes the attachment of serine to tRNA(Ser). Is also able to aminoacylate tRNA(Sec) with serine, to form the misacylated tRNA L-seryl-tRNA(Sec), which will be further converted into selenocysteinyl-tRNA(Sec).
  Evidence for the pathway: by sequence model
